Pathway figure: Proposed biosynthetic pathway for OMS A and OMS B
Paper: Characterization of the Ohmyungsamycin Biosynthetic Pathway and Generation of Derivatives with Improved Antituberculosis Activity. Eunji Kim, et al. Biomolecules. 2019 Nov;9(11):672. PMC6920865, Figure 2

Caption: Proposed biosynthetic pathway for OMS A and OMS B. (A) Genetic organization of ohm and ecu gene clusters. (B) OMS modular NRP synthetase (NRPS) assembly line and putative biosynthetic pathway. A, adenylation domain; C, condensation domain; MT, N-methyltransferase domain; T, thiolation domain (also known as peptidyl carrier protein (PCP) domain); TE, thioesterase domain.
